Glycogenosis, Type IB
Source: PathBank, through Pathway Commons. Organism: Homo sapiens.
Pathway Commons derived these pairs by rule from the database's reactions. Any PMIDs belong to those reactions, and may not test the pair.

Relations between its molecules:
ALDOA catalyses a step that precedes the step catalysed by ALDOB [PMID 2469152, 2649152]; FBP1 [PMID 2649152, 8387495]; GAPDH [PMID 183598, 2649152, 2793178, 3170585, 3355497, 6696436 and 5 more]; TPI1 [PMID 999838, 2649152, 3355497, 6434534, 6696436, 7717389 and 2 more].
ALDOB catalyses a step that precedes the step catalysed by ALDOA [PMID 2649152]; FBP1 [PMID 2469152, 8387495]; GAPDH [PMID 183598, 2469152, 2793178, 3170585, 3355497, 6696436 and 7 more]; TPI1 [PMID 999838, 2469152, 2649152, 3355497, 6434534, 6696436 and 3 more].
BPGM catalyses a step that precedes the step catalysed by GAPDH [PMID 10714828, 15949708, 17052986]; PANK1, PGAM2; PGAM1 [PMID 254224, 15949708, 17052986, 28245076, 28245077]; PGK1 [PMID 254224, 15949708, 17052986, 18463139, 21045285, 28245076 and 1 more].
ENO1 catalyses a step that precedes the step catalysed by PCK1; PGAM2 [PMID 1369209, 2543188].
FBP1 catalyses a step that precedes the step catalysed by GPI [PMID 819039, 7989588, 8387495, 9382095, 9678974, 11371164 and 1 more].
G6PC1 catalyses a step that precedes the step catalysed by GPI, HK2, PGM1, SLC37A4.
GALM catalyses a step that precedes the step catalysed by HK2.
GAPDH catalyses a step that precedes the step catalysed by ALDOA [PMID 2649152, 3170585]; ALDOB [PMID 2469152, 3170585, 6765112, 10714828, 12626877]; BPGM [PMID 183598, 2793178, 3170585, 4555506, 5687724, 7144574 and 6 more]; LDHA; TPI1 [PMID 999838, 3170585].
GPI catalyses a step that precedes the step catalysed by G6PC1; PGM1 [PMID 2241164, 4829444, 7902568, 7989588, 8530082, 11371164 and 4 more]; SLC37A4 [PMID 7989588, 9428641, 9758626, 11371164, 13538944, 18337460 and 2 more].
HK2 catalyses a step that precedes the step catalysed by G6PC1; GPI [PMID 2241164, 8530082, 19064002]; PGM1 [PMID 1871135, 2177945, 2533352, 4829444, 7150652, 7902568 and 10 more]; SLC37A4 [PMID 1871135, 7150652, 8325892, 8786021, 9428641, 9493266 and 8 more].
LDHA catalyses a step that precedes the step catalysed by GAPDH, MDH2, MPC1; PC [PMID 6548474, 9927705, 15987839].
MDH2 catalyses a step that precedes the step catalysed by LDHA; PCK1 [PMID 2981716, 13438893, 20167786]; SLC25A11 [PMID 9933076, 14598172, 15565635].
MPC1 catalyses a step that precedes the step catalysed by PC [PMID 4822737, 4826475, 9585002, 9597748, 10229653, 11945601 and 14 more].
PANK1 catalyses a step that precedes the step catalysed by BPGM, GAPDH.
PC catalyses a step that precedes the step catalysed by MDH2 [PMID 6548474, 9933076, 15565635]; PCK1.
PCK1 catalyses a step that precedes the step catalysed by ENO1 [PMID 1369209, 2981716, 13438893]; MDH2.
PGAM1 catalyses a step that precedes the step catalysed by BPGM [PMID 254224, 15949708, 17052986, 28245076, 28245077]; PANK1, PGAM2; PGK1 [PMID 254224, 2543188, 15949708, 17052986, 18463139, 28245076 and 1 more].
PGAM2 catalyses a step that precedes the step catalysed by BPGM, PANK1, PGAM1; ENO1 [PMID 1369209, 2462567, 2543188, 2846554, 3208766, 3529090 and 6 more]; PGK1 [PMID 2543188, 18463139].
PGK1 catalyses a step that precedes the step catalysed by BPGM [PMID 254224, 8440681, 15949708, 17052986, 18463139, 21045285 and 2 more]; GAPDH [PMID 3170585, 10714828, 18463139].
PGM1 catalyses a step that precedes the step catalysed by G6PC1 [PMID 2533352, 8211187]; GPI [PMID 2241164, 4829444, 8530082, 19064002]; SLC37A4.
TPI1 catalyses a step that precedes the step catalysed by ALDOA [PMID 999838, 2649152]; ALDOB [PMID 999838, 2469152]; GAPDH [PMID 999838, 3170585].
Glyceric acid 1,3-biphosphate is consumed under control of BPGM, GAPDH.
water is consumed under control of FBP1.
hydron is consumed under control of LDHA, MDH2.
ATP is consumed under control of PC.
Each of NAD(+), NADH is consumed under control of GAPDH, LDHA, MDH2.
beta-D-glucose is consumed under control of GALM, HK2.
Each of keto-D-fructose 6-phosphate, beta-D-glucose 6-phosphate is consumed under control of GPI.
Each of GTP, carbon dioxide, GDP is consumed under control of PCK1.
D-glucopyranose 1-phosphate is consumed under control of G6PC1, PGM1.
dihydroxyacetone phosphate is consumed under control of ALDOA, ALDOB, TPI1.
keto-D-fructose 1,6-bisphosphate is consumed under control of ALDOA, FBP1; ALDOB [PMID 6765112, 12626877].
3-phosphoglyceric acid is consumed under control of BPGM, PANK1, PGAM1, PGAM2, PGK1.
glyceraldehyde 3-phosphate is consumed under control of ALDOA, ALDOB, GAPDH, TPI1.
hydrogencarbonate is consumed under control of PC [PMID 4826475, 6548474, 9585002, 9597748, 10229653, 12437512 and 4 more].
2,3-bisphospho-D-glyceric acid is consumed under control of BPGM, PGAM1.
2-phospho-D-glyceric acid is consumed under control of ENO1, PGAM2.
alpha-D-glucose is consumed under control of GALM [PMID 12753898]; HK2 [PMID 1871135, 7150652, 8325892, 8786021, 9493266, 11780755 and 3 more].
phosphoric acid is consumed under control of GAPDH.
oxaloacetic acid is consumed under control of MDH2, PCK1.
pyruvic acid is consumed under control of LDHA, PC.
D-glucopyranose is consumed under control of G6PC1 [PMID 8384451, 11946414].
D-glucopyranose 6-phosphate is consumed under control of G6PC1 [PMID 8211187]; GPI; PGM1 [PMID 2533352].
(S)-lactic acid is consumed under control of LDHA.
phosphoenolpyruvic acid is consumed under control of ENO1, PCK1.
malic acid is consumed under control of MDH2.
Glyceric acid 1,3-biphosphate is used to produce 2,3-bisphospho-D-glyceric acid, NAD(+), glyceraldehyde 3-phosphate, phosphoric acid.
water is used to produce keto-D-fructose 6-phosphate, phosphate(3-).
hydron is used to produce (S)-lactic acid, NAD(+), malic acid.
Each of ATP, hydrogencarbonate is used to produce ADP, oxaloacetic acid, phosphate(3-).
NAD(+) is used to produce Glyceric acid 1,3-biphosphate, NADH, hydron, oxaloacetic acid, pyruvic acid.
beta-D-glucose is used to produce alpha-D-glucose, beta-D-glucose 6-phosphate.
keto-D-fructose 6-phosphate is used to produce D-glucopyranose 6-phosphate, beta-D-glucose 6-phosphate.
GTP is used to produce carbon dioxide, phosphoenolpyruvic acid; GDP [PMID 8774883, 11604548, 15780592, 17097148, 17604717, 18466115 and 2 more].
D-glucopyranose 1-phosphate is used to produce D-glucopyranose, D-glucopyranose 6-phosphate.
dihydroxyacetone phosphate is used to produce glyceraldehyde 3-phosphate, keto-D-fructose 1,6-bisphosphate.
carbon dioxide is used to produce GTP, oxaloacetic acid.
keto-D-fructose 1,6-bisphosphate is used to produce dihydroxyacetone phosphate, glyceraldehyde 3-phosphate, keto-D-fructose 6-phosphate, phosphate(3-).
NADH is used to produce (S)-lactic acid, NAD(+), glyceraldehyde 3-phosphate, malic acid, phosphoric acid.
3-phosphoglyceric acid is used to produce 2,3-bisphospho-D-glyceric acid, 2-phospho-D-glyceric acid, Glyceric acid 1,3-biphosphate.
glyceraldehyde 3-phosphate is used to produce Glyceric acid 1,3-biphosphate, NADH, dihydroxyacetone phosphate, keto-D-fructose 1,6-bisphosphate.
GDP is used to produce GTP [PMID 9853756, 11752597, 17084085]; oxaloacetic acid.
beta-D-glucose 6-phosphate is used to produce keto-D-fructose 6-phosphate.
2,3-bisphospho-D-glyceric acid is used to produce 3-phosphoglyceric acid, Glyceric acid 1,3-biphosphate.
2-phospho-D-glyceric acid is used to produce 3-phosphoglyceric acid, phosphoenolpyruvic acid.
alpha-D-glucose is used to produce D-glucopyranose 6-phosphate, beta-D-glucose.
phosphoric acid is used to produce Glyceric acid 1,3-biphosphate, NADH.
oxaloacetic acid is used to produce GDP, NAD(+), carbon dioxide, malic acid, phosphoenolpyruvic acid.
pyruvic acid is used to produce (S)-lactic acid, ADP, NAD(+), oxaloacetic acid, phosphate(3-).
D-glucopyranose is used to produce D-glucopyranose 6-phosphate.
D-glucopyranose 6-phosphate is used to produce D-glucopyranose, D-glucopyranose 1-phosphate, keto-D-fructose 6-phosphate.
(S)-lactic acid is used to produce NADH, hydron, pyruvic acid.
phosphoenolpyruvic acid is used to produce 2-phospho-D-glyceric acid, GTP, oxaloacetic acid.
malic acid is used to produce NADH, hydron, oxaloacetic acid.
ALDOA controls production of dihydroxyacetone phosphate, glyceraldehyde 3-phosphate, keto-D-fructose 1,6-bisphosphate.
ALDOB controls production of dihydroxyacetone phosphate, glyceraldehyde 3-phosphate; keto-D-fructose 1,6-bisphosphate [PMID 6765112, 12626877].
BPGM controls production of 2,3-bisphospho-D-glyceric acid, 3-phosphoglyceric acid, Glyceric acid 1,3-biphosphate.
ENO1 controls production of 2-phospho-D-glyceric acid, phosphoenolpyruvic acid.
FBP1 controls production of keto-D-fructose 6-phosphate, phosphate(3-).
G6PC1 controls production of D-glucopyranose [PMID 8211187, 8407995, 9497333, 10078553, 11297555, 12370122 and 3 more]; D-glucopyranose 6-phosphate.
GALM controls production of beta-D-glucose [PMID 12753898]; alpha-D-glucose.
GAPDH controls production of Glyceric acid 1,3-biphosphate, NAD(+), NADH, glyceraldehyde 3-phosphate, phosphoric acid.
GPI controls production of D-glucopyranose 6-phosphate, beta-D-glucose 6-phosphate, keto-D-fructose 6-phosphate.
HK2 controls production of beta-D-glucose 6-phosphate; D-glucopyranose 6-phosphate [PMID 2177945, 21177945].
LDHA controls production of (S)-lactic acid, NAD(+), NADH, hydron, pyruvic acid.
MDH2 controls production of NAD(+), NADH, hydron, malic acid, oxaloacetic acid.
Each of PANK1, PGK1 controls production of Glyceric acid 1,3-biphosphate.
PC controls production of ADP, oxaloacetic acid, phosphate(3-).
PCK1 controls production of GDP, GTP, carbon dioxide, oxaloacetic acid, phosphoenolpyruvic acid.
PGAM1 controls production of 2,3-bisphospho-D-glyceric acid, 3-phosphoglyceric acid.
PGAM2 controls production of 2-phospho-D-glyceric acid, 3-phosphoglyceric acid.
PGM1 controls production of D-glucopyranose 1-phosphate; D-glucopyranose 6-phosphate [PMID 2533352].
TPI1 controls production of dihydroxyacetone phosphate, glyceraldehyde 3-phosphate.
Glyceric acid 1,3-biphosphate reacts with NADH.
water reacts with keto-D-fructose 1,6-bisphosphate.
hydron reacts with NADH, oxaloacetic acid, pyruvic acid.
ATP reacts with hydrogencarbonate, pyruvic acid.
NAD(+) reacts with (S)-lactic acid, glyceraldehyde 3-phosphate, malic acid, phosphoric acid.
GTP reacts with oxaloacetic acid.
dihydroxyacetone phosphate reacts with glyceraldehyde 3-phosphate.
carbon dioxide reacts with GDP, phosphoenolpyruvic acid.
NADH reacts with oxaloacetic acid, pyruvic acid.
3-phosphoglyceric acid reacts with phosphate(3-).
glyceraldehyde 3-phosphate reacts with phosphoric acid.
hydrogencarbonate reacts with pyruvic acid.
GDP reacts with phosphoenolpyruvic acid.
phosphate(3-) reacts with D-glucopyranose.
MPC1 controls transport of the chemical pyruvic acid.
SLC25A11 controls transport of the chemical 2-oxoglutaric acid, malic acid.
SLC37A4 controls transport of the chemical D-glucopyranose 6-phosphate.

Genes (23): ALDOA, ALDOB, BPGM, ENO1, FBP1, G6PC1, GALM, GAPDH, GPI, HK2, LDHA, MDH2, MPC1, PANK1, PC, PCK1, PGAM1, PGAM2, PGK1, PGM1, SLC25A11, SLC37A4, TPI1
Small molecules (32): (S)-lactic acid; 2,3-bisphospho-D-glyceric acid; 2-oxoglutaric acid; 2-phospho-D-glyceric acid; 3-phosphoglyceric acid; ADP; ATP; D-glucopyranose; D-glucopyranose 1-phosphate; D-glucopyranose 6-phosphate; GDP; GTP; Glyceric acid 1,3-biphosphate; NAD(+); NADH; alpha-D-glucose; beta-D-glucose; beta-D-glucose 6-phosphate; carbon dioxide; dihydroxyacetone phosphate; glyceraldehyde 3-phosphate; hydrogencarbonate; hydron; keto-D-fructose 1,6-bisphosphate; keto-D-fructose 6-phosphate; malic acid; oxaloacetic acid; phosphate(3-); phosphoenolpyruvic acid; phosphoric acid; pyruvic acid; water